Organism: Hapsidospora irregularis
Core enzymes: PKS-NRPS

Genes, in cluster order
- tas3 (AKG54860.1; 397 aa, +): Diels-Alderase Tas3
- tasS (AKG54858.1; 4061 aa, +): polyketide synthase-nonribosomal peptide synthetase TasS
- tasK (AKG54855.1; 981 aa, +): amidohydrolase TasK
- tasR (AKG54859.1; 566 aa, +): transcription factor TasR
- tasC (AKG54856.1; 385 aa, +): trans-acting enoylreductase TasC
- tasA (AKG54861.1; 270 aa, +): aldolase TasA

References: PMID 25885659, doi:10.1021/acs.orglett.5b00715

The cluster makes Sch 210972 (FunBGCs FBGC00093).